SNTB1: pathway-derived functional interactions
Reactome functional interaction network. Organism: Homo sapiens.

SNTB1 is functionally linked, without direction, to [same complex, shared input] AGRN, DAG1, DMD, HSPG2, LAMA1, LAMA2, LAMB1, LAMC1, SGCA, SGCB, SGCD, SGCE, SGCG, SGCZ, SSPN, UTRN.
SNTB1 is functionally linked, without direction, to [same complex] DTNA, DTNB.